PMPCB (peptidase (mitochondrial processing) beta)
Signalling relations curated in SPIKE. Organism: Homo sapiens.

- Interacts with: MARK3 (IP) [PMID 16169070]; FXN (IP) [PMID 16713569]